# pyrR regulon

Organism: Bacillus subtilis 168
Source: CoryneRegNet 7

Targets (3):
Operon starting at BSU_15470
  - pyrB (BSU_15490), aspartate carbamoyltransferase: site TTTAAAACCTTTTAATGAAAGTCCAGAGAGGCTTGGAAGGGTTATGAAGAGAAGGAAGCT, experimental (DBTBS), PMID 8962074, 1709162, 8206849, 8636037, 8824632, 8955403, 11726695, 12896995
  - pyrR (BSU_15470), transcriptional attenuator and uracil phosphoribosyltransferase activity: site TGAATAGATTCTTTAAAACAGTCCAGAGAGGCTGAGAAGGATAACGGATAGACGGGATGC, experimental (DBTBS), PMID 7868607, 8206849, 8636037, 8824632, 8955403, 8824632, 11726695, 12896995
  - pyrP (BSU_15480), uracil permease: site TAGATCACCTTTTTAAGCAATCCAGAGAGGTTGCAAAGAGGTGCACAACAAAGGCCCAA, experimental (DBTBS), PMID 8206849, 8962074, 8636037, 8824632, 8955403, 9488732, 11726695, 12896995, 16133632

Regulator gene: BSU_15470, transcriptional attenuator and uracil phosphoribosyltransferase activity
